# ARAP1
Type: protein
Organism: Homo sapiens
Identifier: Q96P48
Protein name: Arf-GAP with Rho-GAP domain, ANK repeat and PH domain-containing protein 1

Targets:
ARAP1 down-regulates the activity of CDC42 as a GTPase-activating protein. PMID 32203420
ARAP1 down-regulates the activity of RAC1 as a GTPase-activating protein. PMID 32203420